# β-phenylethylamine
Type: metabolite

Targets:
- TAAR4P [Taar4] (agonist; pEC50 6.0; mouse; PMID 16878137)
- TAAR4P [Taar4] (agonist, partial agonist; rat; PMID 20559446)
- TA1 receptor [Taar1] (agonist, full agonist; pEC50 6.3-7.4; mouse; PMID 17218486, 17212650, 19725810)
- TA1 receptor [TAAR1] (agonist, full agonist; pEC50 6.2-7.0; human; PMID 11459929, 18524885, 17038507, 18602830, 19725810, 22073124)
- TA1 receptor [Taar1] (agonist, full agonist; pEC50 6.4-6.6; rat; PMID 17218486, 11723224)